Reaction: NADH + O2 + Guaethol <-> NAD+ + H2O + Acetaldehyde + Catechol (SABIO-RK)

Amycolatopsis sp.: With a cytochrome as acceptor (EC 1.14.14 1.6.2), gcoA (P0DPQ7), gcoB (P0DPQ8). Source: A promiscuous cytochrome P450 aromatic O-demethylase for lignin bioconversion (PMID 29950589).
  - Guaethol + NADH + O2 => NAD+ + Acetaldehyde + Catechol + H2O; rate law Michaelis-Menten; recombinant; 25 °C; concentration(NADH) 0.0003 M, kcat/Km(Guaethol) 1e+05 ± 2e+04 M^-1 s^-1, kcat 1.4 ± 0.09 s^-1, concentration(Guaethol) 5e-06 to 0.0003 M, concentration(unknown compound) 2e-07 M, Km(Guaethol) 1.5e-05 ± 4e-06 M